MIR411 (Homo sapiens): relations recorded in Comparative Toxicogenomics Database

MIR411 is affected by 17beta-estradiol [PMID 22950660]; 2,3,7,8-tetrachlorodibenzodioxine [PMID 30096437]; Silver [PMID 26551752]; benzo[a]pyrene [PMID 27901495]; hydrogen peroxide [PMID 26339600]; methylisothiazolinone [PMID 31629900]; progesterone [PMID 22950660]; sodium arsenite [PMID 34032870].